Compound: Aklanonate
KEGG compound C12421
Also called: Aklanonic acid; [4,5-Dihydroxy-9,10-dioxo-3-(3-oxopentanoyl)-9,10-dihydroanthracen-2-yl]acetic acid

## Properties
- Formula: C21H16O8
- Exact mass: 396.0845
- Mol weight: 396.35

## Reactions
- 12-Deoxyaklanonic acid + Oxygen <=> Aklanonate + H2O (R06679, EC 1.13.12.-)
- Aklanonate + S-Adenosyl-L-methionine <=> Methyl aklanonate + S-Adenosyl-L-homocysteine (R06680, EC 2.1.1.288)

## Pathways
- Biosynthesis of type II polyketide products (map01057)
- Metabolic pathways (map01100)
- Biosynthesis of secondary metabolites (map01110)

## Modules
- Nogalavinone/aklavinone biosynthesis, deoxynogalonate/deoxyaklanonate => nogalavinone/aklavinone (M00781)

## Cross-references
- CAS: 91432-47-2
- PubChem: 582811
- KNApSAcK: C00017707
- NIKKAJI: J93.397J
